Organism: Homo sapiens
Source: CollecTRI
Content: signed transcription factor to target gene interactions collected from curated and text-mined resources

Activated targets (1):
- NFE2 (nuclear factor, erythroid 2): GEREDB; PMID 10438528

Repressed targets (2):
- IL5 (interleukin 5): ExTRI, GEREDB, NTNU curated; PMID 11714753, 11971000
- GATA2 (GATA binding protein 2): ExTRI, NTNU curated, SIGNOR; PMID 14695898, 21853041

Targets with no sign in the literature, counted as activated by default (13):
- HBB (hemoglobin subunit beta): ExTRI; PMID 15297311
- IFNG (interferon gamma): ExTRI, GEREDB; PMID 11971000, 21646796
- NELFE (negative elongation factor complex member E): ExTRI; PMID 15920470
- MED1 (mediator complex subunit 1): ExTRI; PMID 20047963
- FCER1G (Fc epsilon receptor Ig): ExTRI; PMID 16522818
- FOXN1 (forkhead box N1): ExTRI; PMID 15920470
- SPG21 (SPG21 abhydrolase domain containing, maspardin): ExTRI; PMID 16522818, 20010697
- TACC3 (transforming acidic coiled-coil containing protein 3): ExTRI; PMID 15037632
- DLD (dihydrolipoamide dehydrogenase): ExTRI; PMID 9683671
- MBP (myelin basic protein): ExTRI; PMID 10438731
- HBG1 (hemoglobin subunit gamma 1): ExTRI; PMID 18347053
- CREBBP (CREB binding lysine acetyltransferase): ExTRI; PMID 20047963
- ITGA2B (integrin subunit alpha 2b): ExTRI; PMID 10926935, 12356738

Transcription factor: ZFPM1 (zinc finger protein, FOG family member 1)
